Dextran Sulfate (part 10 of 16)
Mus musculus, Comparative Toxicogenomics Database, MeSH D016264

- [titanium dioxide co-treated with Azoxymethane co-treated with Dextran Sulfate] results in decreased expression of OR4K44 mRNA (PMID 29950665)
- [titanium dioxide co-treated with Azoxymethane co-treated with Dextran Sulfate] results in increased expression of OR4N5 mRNA (PMID 29950665)
- [titanium dioxide co-treated with Azoxymethane co-treated with Dextran Sulfate] results in decreased expression of OR4P22 mRNA (PMID 29950665)
- [titanium dioxide co-treated with Azoxymethane co-treated with Dextran Sulfate] results in increased expression of OR4Q3 mRNA (PMID 29950665)
- [titanium dioxide co-treated with Azoxymethane co-treated with Dextran Sulfate] results in decreased expression of OR4Z4 mRNA (PMID 29950665)
- [titanium dioxide co-treated with Azoxymethane co-treated with Dextran Sulfate] results in decreased expression of OR51A25 mRNA (PMID 29950665)
- [titanium dioxide co-treated with Azoxymethane co-treated with Dextran Sulfate] affects the expression of OR51A39 mRNA (PMID 29950665)
- [titanium dioxide co-treated with Azoxymethane co-treated with Dextran Sulfate] results in increased expression of OR51A7 mRNA (PMID 29950665)
- [titanium dioxide co-treated with Azoxymethane co-treated with Dextran Sulfate] results in increased expression of OR51A8 mRNA (PMID 29950665)
- [titanium dioxide co-treated with Azoxymethane co-treated with Dextran Sulfate] results in decreased expression of OR51AA2 mRNA (PMID 29950665)
- [titanium dioxide co-treated with Azoxymethane co-treated with Dextran Sulfate] results in increased expression of OR51AA5 mRNA (PMID 29950665)
- [titanium dioxide co-treated with Azoxymethane co-treated with Dextran Sulfate] results in decreased expression of OR51B6 mRNA (PMID 29950665)
- [titanium dioxide co-treated with Azoxymethane co-treated with Dextran Sulfate] results in decreased expression of OR51D1 mRNA (PMID 29950665)
- [titanium dioxide co-treated with Azoxymethane co-treated with Dextran Sulfate] results in decreased expression of OR51E2 mRNA (PMID 29950665)
- [titanium dioxide co-treated with Azoxymethane co-treated with Dextran Sulfate] results in increased expression of OR51G1 mRNA (PMID 29950665)
- [titanium dioxide co-treated with Azoxymethane co-treated with Dextran Sulfate] results in decreased expression of OR51G2 mRNA (PMID 29950665)
- [titanium dioxide co-treated with Azoxymethane co-treated with Dextran Sulfate] results in increased expression of OR51M1 mRNA (PMID 29950665)
- [titanium dioxide co-treated with Azoxymethane co-treated with Dextran Sulfate] results in increased expression of OR51Q1C mRNA (PMID 29950665)
- [titanium dioxide co-treated with Azoxymethane co-treated with Dextran Sulfate] results in decreased expression of OR51V14 mRNA (PMID 29950665)
- [titanium dioxide co-treated with Azoxymethane co-treated with Dextran Sulfate] affects the expression of OR52AE7 mRNA (PMID 29950665)
- [titanium dioxide co-treated with Azoxymethane co-treated with Dextran Sulfate] results in increased expression of OR52B1 mRNA (PMID 29950665)
- [titanium dioxide co-treated with Azoxymethane co-treated with Dextran Sulfate] results in decreased expression of OR52E8 mRNA (PMID 29950665)
- [titanium dioxide co-treated with Azoxymethane co-treated with Dextran Sulfate] results in decreased expression of OR52X1 mRNA (PMID 29950665)
- [titanium dioxide co-treated with Azoxymethane co-treated with Dextran Sulfate] results in increased expression of OR5AC25 mRNA (PMID 29950665)
- [titanium dioxide co-treated with Azoxymethane co-treated with Dextran Sulfate] results in increased expression of OR5AF1 mRNA (PMID 29950665)
- [titanium dioxide co-treated with Azoxymethane co-treated with Dextran Sulfate] results in increased expression of OR5AQ6 mRNA (PMID 29950665)
- [titanium dioxide co-treated with Azoxymethane co-treated with Dextran Sulfate] results in decreased expression of OR5AQ7 mRNA (PMID 29950665)
- [titanium dioxide co-treated with Azoxymethane co-treated with Dextran Sulfate] results in decreased expression of OR5B112 mRNA (PMID 29950665)
- [titanium dioxide co-treated with Azoxymethane co-treated with Dextran Sulfate] results in decreased expression of OR5B123 mRNA (PMID 29950665)
- [titanium dioxide co-treated with Azoxymethane co-treated with Dextran Sulfate] results in increased expression of OR5B12B mRNA (PMID 29950665)
- [titanium dioxide co-treated with Azoxymethane co-treated with Dextran Sulfate] results in decreased expression of OR5B94 mRNA (PMID 29950665)
- [titanium dioxide co-treated with Azoxymethane co-treated with Dextran Sulfate] results in decreased expression of OR5C1 mRNA (PMID 29950665)
- [titanium dioxide co-treated with Azoxymethane co-treated with Dextran Sulfate] results in increased expression of OR5D36 mRNA (PMID 29950665)
- [titanium dioxide co-treated with Azoxymethane co-treated with Dextran Sulfate] results in decreased expression of OR5D41 mRNA (PMID 29950665)
- [titanium dioxide co-treated with Azoxymethane co-treated with Dextran Sulfate] results in increased expression of OR5D47 mRNA (PMID 29950665)
- [titanium dioxide co-treated with Azoxymethane co-treated with Dextran Sulfate] results in decreased expression of OR5E1 mRNA (PMID 29950665)
- [titanium dioxide co-treated with Azoxymethane co-treated with Dextran Sulfate] results in decreased expression of OR5G27 mRNA (PMID 29950665)
- [titanium dioxide co-treated with Azoxymethane co-treated with Dextran Sulfate] results in increased expression of OR5H19 mRNA (PMID 29950665)
- [titanium dioxide co-treated with Azoxymethane co-treated with Dextran Sulfate] affects the expression of OR5H22 mRNA (PMID 29950665)
- [titanium dioxide co-treated with Azoxymethane co-treated with Dextran Sulfate] results in decreased expression of OR5H26 mRNA (PMID 29950665)
- [titanium dioxide co-treated with Azoxymethane co-treated with Dextran Sulfate] results in increased expression of OR5K3 mRNA (PMID 29950665)
- [titanium dioxide co-treated with Azoxymethane co-treated with Dextran Sulfate] results in decreased expression of OR5M13B mRNA (PMID 29950665)
- [titanium dioxide co-treated with Azoxymethane co-treated with Dextran Sulfate] results in increased expression of OR5M5 mRNA (PMID 29950665)
- [titanium dioxide co-treated with Azoxymethane co-treated with Dextran Sulfate] results in decreased expression of OR5P51 mRNA (PMID 29950665)
- [titanium dioxide co-treated with Azoxymethane co-treated with Dextran Sulfate] results in increased expression of OR5P56 mRNA (PMID 29950665)
- [titanium dioxide co-treated with Azoxymethane co-treated with Dextran Sulfate] results in increased expression of OR5P58 mRNA (PMID 29950665)
- [titanium dioxide co-treated with Azoxymethane co-treated with Dextran Sulfate] results in increased expression of OR5P59 mRNA (PMID 29950665)
- [titanium dioxide co-treated with Azoxymethane co-treated with Dextran Sulfate] results in decreased expression of OR5P6 mRNA (PMID 29950665)
- [titanium dioxide co-treated with Azoxymethane co-treated with Dextran Sulfate] results in increased expression of OR5P60 mRNA (PMID 29950665)
- [titanium dioxide co-treated with Azoxymethane co-treated with Dextran Sulfate] results in decreased expression of OR5P76 mRNA (PMID 29950665)
- [titanium dioxide co-treated with Azoxymethane co-treated with Dextran Sulfate] results in increased expression of OR5W11 mRNA (PMID 29950665)
- [titanium dioxide co-treated with Azoxymethane co-treated with Dextran Sulfate] results in decreased expression of OR5W18 mRNA (PMID 29950665)
- [titanium dioxide co-treated with Azoxymethane co-treated with Dextran Sulfate] results in decreased expression of OR5W20 mRNA (PMID 29950665)
- [titanium dioxide co-treated with Azoxymethane co-treated with Dextran Sulfate] results in increased expression of OR5W22 mRNA (PMID 29950665)
- [titanium dioxide co-treated with Azoxymethane co-treated with Dextran Sulfate] results in decreased expression of OR6B13 mRNA (PMID 29950665)
- [titanium dioxide co-treated with Azoxymethane co-treated with Dextran Sulfate] results in decreased expression of OR6B3 mRNA (PMID 29950665)
- [titanium dioxide co-treated with Azoxymethane co-treated with Dextran Sulfate] results in increased expression of OR6B9 mRNA (PMID 29950665)
- [titanium dioxide co-treated with Azoxymethane co-treated with Dextran Sulfate] results in decreased expression of OR6C1B mRNA (PMID 29950665)
- [titanium dioxide co-treated with Azoxymethane co-treated with Dextran Sulfate] results in decreased expression of OR6C2 mRNA (PMID 29950665)
- [titanium dioxide co-treated with Azoxymethane co-treated with Dextran Sulfate] results in increased expression of OR6C211 mRNA (PMID 29950665)
- [titanium dioxide co-treated with Azoxymethane co-treated with Dextran Sulfate] results in decreased expression of OR6C216 mRNA (PMID 29950665)
- [titanium dioxide co-treated with Azoxymethane co-treated with Dextran Sulfate] results in increased expression of OR6C217 mRNA (PMID 29950665)
- [titanium dioxide co-treated with Azoxymethane co-treated with Dextran Sulfate] results in increased expression of OR6C3 mRNA (PMID 29950665)
- [titanium dioxide co-treated with Azoxymethane co-treated with Dextran Sulfate] results in decreased expression of OR6C66 mRNA (PMID 29950665)
- [titanium dioxide co-treated with Azoxymethane co-treated with Dextran Sulfate] affects the expression of OR6C68 mRNA (PMID 29950665)
- [titanium dioxide co-treated with Azoxymethane co-treated with Dextran Sulfate] results in decreased expression of OR6C74 mRNA (PMID 29950665)
- [titanium dioxide co-treated with Azoxymethane co-treated with Dextran Sulfate] results in decreased expression of OR6C8 mRNA (PMID 29950665)
- [titanium dioxide co-treated with Azoxymethane co-treated with Dextran Sulfate] results in decreased expression of OR6F2 mRNA (PMID 29950665)
- [titanium dioxide co-treated with Azoxymethane co-treated with Dextran Sulfate] results in increased expression of OR6K4 mRNA (PMID 29950665)
- [titanium dioxide co-treated with Azoxymethane co-treated with Dextran Sulfate] results in decreased expression of OR6K6 mRNA (PMID 29950665)
- [titanium dioxide co-treated with Azoxymethane co-treated with Dextran Sulfate] results in decreased expression of OR6N2 mRNA (PMID 29950665)
- [titanium dioxide co-treated with Azoxymethane co-treated with Dextran Sulfate] results in increased expression of OR7E174 mRNA (PMID 29950665)
- [titanium dioxide co-treated with Azoxymethane co-treated with Dextran Sulfate] results in decreased expression of OR7E178 mRNA (PMID 29950665)
- [titanium dioxide co-treated with Azoxymethane co-treated with Dextran Sulfate] results in decreased expression of OR7G18 mRNA (PMID 29950665)
- [titanium dioxide co-treated with Azoxymethane co-treated with Dextran Sulfate] results in decreased expression of OR7G25 mRNA (PMID 29950665)
- [titanium dioxide co-treated with Azoxymethane co-treated with Dextran Sulfate] results in increased expression of OR7G29 mRNA (PMID 29950665)
- [titanium dioxide co-treated with Azoxymethane co-treated with Dextran Sulfate] results in increased expression of OR8B1 mRNA (PMID 29950665)
- [titanium dioxide co-treated with Azoxymethane co-treated with Dextran Sulfate] affects the expression of OR8B12 mRNA (PMID 29950665)
- [titanium dioxide co-treated with Azoxymethane co-treated with Dextran Sulfate] results in decreased expression of OR8B12B mRNA (PMID 29950665)
- [titanium dioxide co-treated with Azoxymethane co-treated with Dextran Sulfate] results in increased expression of OR8B12I mRNA (PMID 29950665)
- [titanium dioxide co-treated with Azoxymethane co-treated with Dextran Sulfate] results in decreased expression of OR8B1C mRNA (PMID 29950665)
- [titanium dioxide co-treated with Azoxymethane co-treated with Dextran Sulfate] results in decreased expression of OR8B42 mRNA (PMID 29950665)
- [titanium dioxide co-treated with Azoxymethane co-treated with Dextran Sulfate] results in increased expression of OR8B44 mRNA (PMID 29950665)
- [titanium dioxide co-treated with Azoxymethane co-treated with Dextran Sulfate] results in decreased expression of OR8B46 mRNA (PMID 29950665)
- [titanium dioxide co-treated with Azoxymethane co-treated with Dextran Sulfate] results in decreased expression of OR8B50 mRNA (PMID 29950665)
- [titanium dioxide co-treated with Azoxymethane co-treated with Dextran Sulfate] results in increased expression of OR8D23 mRNA (PMID 29950665)
- [titanium dioxide co-treated with Azoxymethane co-treated with Dextran Sulfate] results in decreased expression of OR8D2B mRNA (PMID 29950665)
- [titanium dioxide co-treated with Azoxymethane co-treated with Dextran Sulfate] results in increased expression of OR8G18 mRNA (PMID 29950665)
- [titanium dioxide co-treated with Azoxymethane co-treated with Dextran Sulfate] results in increased expression of OR8G2 mRNA (PMID 29950665)
- [titanium dioxide co-treated with Azoxymethane co-treated with Dextran Sulfate] affects the expression of OR8G28 mRNA (PMID 29950665)
- [titanium dioxide co-treated with Azoxymethane co-treated with Dextran Sulfate] results in decreased expression of OR8G30 mRNA (PMID 29950665)
- [titanium dioxide co-treated with Azoxymethane co-treated with Dextran Sulfate] results in increased expression of OR8G32 mRNA (PMID 29950665)
- [titanium dioxide co-treated with Azoxymethane co-treated with Dextran Sulfate] results in increased expression of OR8G34 mRNA (PMID 29950665)
- [titanium dioxide co-treated with Azoxymethane co-treated with Dextran Sulfate] results in increased expression of OR8G50 mRNA (PMID 29950665)
- [titanium dioxide co-treated with Azoxymethane co-treated with Dextran Sulfate] results in increased expression of OR8G54 mRNA (PMID 29950665)
- [titanium dioxide co-treated with Azoxymethane co-treated with Dextran Sulfate] results in decreased expression of OR8K17 mRNA (PMID 29950665)
- [titanium dioxide co-treated with Azoxymethane co-treated with Dextran Sulfate] results in decreased expression of OR8K28 mRNA (PMID 29950665)
- [titanium dioxide co-treated with Azoxymethane co-treated with Dextran Sulfate] results in increased expression of OR9A4 mRNA (PMID 29950665)
- [titanium dioxide co-treated with Azoxymethane co-treated with Dextran Sulfate] results in decreased expression of OR9G4 mRNA (PMID 29950665)
- [titanium dioxide co-treated with Azoxymethane co-treated with Dextran Sulfate] results in decreased expression of OR9I1B mRNA (PMID 29950665)
- [titanium dioxide co-treated with Azoxymethane co-treated with Dextran Sulfate] results in increased expression of OR9S13 mRNA (PMID 29950665)
- [titanium dioxide co-treated with Azoxymethane co-treated with Dextran Sulfate] results in decreased expression of OR9S14 mRNA (PMID 29950665)
- [titanium dioxide co-treated with Azoxymethane co-treated with Dextran Sulfate] results in decreased expression of OSM mRNA (PMID 29950665)
- [titanium dioxide co-treated with Azoxymethane co-treated with Dextran Sulfate] results in decreased expression of OSMR mRNA (PMID 29950665)
- evodiamine inhibits the reaction [Dextran Sulfate results in decreased expression of OTC protein] (PMID 35362542)
- [Dextran Sulfate co-treated with bisphenol A] results in decreased expression of OVGP1 protein (PMID 35999755)
- [titanium dioxide co-treated with Azoxymethane co-treated with Dextran Sulfate] results in decreased expression of P2RX5 mRNA (PMID 29950665)
- [titanium dioxide co-treated with Azoxymethane co-treated with Dextran Sulfate] results in decreased expression of P2RX7 mRNA (PMID 29950665)
- [titanium dioxide co-treated with Azoxymethane co-treated with Dextran Sulfate] results in increased expression of P2RY4 mRNA (PMID 29950665)
- [titanium dioxide co-treated with Azoxymethane co-treated with Dextran Sulfate] results in decreased expression of P2RY6 mRNA (PMID 29950665)
- [titanium dioxide co-treated with Azoxymethane co-treated with Dextran Sulfate] results in decreased expression of P3H3 mRNA (PMID 29950665)
- [titanium dioxide co-treated with Azoxymethane co-treated with Dextran Sulfate] results in decreased expression of P4HB mRNA (PMID 29950665)
- [titanium dioxide co-treated with Azoxymethane co-treated with Dextran Sulfate] results in decreased expression of PAG1 mRNA (PMID 29950665)
- [titanium dioxide co-treated with Azoxymethane co-treated with Dextran Sulfate] results in decreased expression of PAK4 mRNA (PMID 29950665)
- evodiamine inhibits the reaction [Dextran Sulfate results in decreased expression of PALM protein] (PMID 35362542)
- [titanium dioxide co-treated with Azoxymethane co-treated with Dextran Sulfate] results in decreased expression of PAOX mRNA (PMID 29950665)
- [titanium dioxide co-treated with Azoxymethane co-treated with Dextran Sulfate] results in decreased expression of PAPPA mRNA (PMID 29950665)
- [titanium dioxide co-treated with Azoxymethane co-treated with Dextran Sulfate] results in increased expression of PAPSS2 mRNA (PMID 29950665)
- [Camptothecin co-treated with Azoxymethane co-treated with Dextran Sulfate] results in increased cleavage of PARP1 protein (PMID 25449198)
- [Plant Extracts co-treated with Azoxymethane co-treated with Dextran Sulfate] results in increased cleavage of PARP1 protein (PMID 25449198)
- Plant Extracts inhibits the reaction [Dextran Sulfate results in increased cleavage of PARP1 protein] (PMID 21989142)
- evodiamine inhibits the reaction [Dextran Sulfate results in increased expression of PARP9 protein] (PMID 35362542)
- [Dextran Sulfate co-treated with bisphenol A] results in decreased expression of PARVB protein (PMID 35999755)
- Erianin inhibits the reaction [Dextran Sulfate results in decreased expression of PAWR protein] (PMID 32272095)
- [titanium dioxide co-treated with Azoxymethane co-treated with Dextran Sulfate] results in increased expression of PAX4 mRNA (PMID 29950665)
- [titanium dioxide co-treated with Azoxymethane co-treated with Dextran Sulfate] results in increased expression of PAX6 mRNA (PMID 29950665)
- [titanium dioxide co-treated with Azoxymethane co-treated with Dextran Sulfate] results in increased expression of PCCB mRNA (PMID 29950665)
- evodiamine inhibits the reaction [Dextran Sulfate results in increased expression of PCK1 protein] (PMID 35362542)
- [Azoxymethane co-treated with Dextran Sulfate] results in increased expression of PCNA protein (PMID 17438113)
- biochanin A inhibits the reaction [Dextran Sulfate results in decreased expression of PCNA protein] (PMID 38648921)
- [Streptozocin co-treated with Dextran Sulfate] results in increased expression of PCNA protein (PMID 34964214)
- Ursodeoxycholic Acid inhibits the reaction [[Azoxymethane co-treated with Dextran Sulfate] results in increased expression of PCNA protein] (PMID 17438113)
- Erianin inhibits the reaction [Dextran Sulfate results in decreased expression of PCNP protein] (PMID 32272095)
- [titanium dioxide co-treated with Azoxymethane co-treated with Dextran Sulfate] results in decreased expression of PCOLCE mRNA (PMID 29950665)
- Erianin inhibits the reaction [Dextran Sulfate results in decreased expression of PDCD4 protein] (PMID 32272095)
- evodiamine inhibits the reaction [Dextran Sulfate results in increased expression of PDCD4 protein] (PMID 35362542)
- [titanium dioxide co-treated with Azoxymethane co-treated with Dextran Sulfate] results in decreased expression of PDE10A mRNA (PMID 29950665)
- [titanium dioxide co-treated with Azoxymethane co-treated with Dextran Sulfate] results in decreased expression of PDE1A mRNA (PMID 29950665)
- [titanium dioxide co-treated with Azoxymethane co-treated with Dextran Sulfate] results in increased expression of PDE1C mRNA (PMID 29950665)
- Erianin inhibits the reaction [Dextran Sulfate results in decreased expression of PDE2A protein] (PMID 32272095)
- [titanium dioxide co-treated with Azoxymethane co-treated with Dextran Sulfate] results in increased expression of PDE2A mRNA (PMID 29950665)
- [titanium dioxide co-treated with Azoxymethane co-treated with Dextran Sulfate] results in increased expression of PDE3A mRNA (PMID 29950665)
- [titanium dioxide co-treated with Azoxymethane co-treated with Dextran Sulfate] results in decreased expression of PDE4A mRNA (PMID 29950665)
- [titanium dioxide co-treated with Azoxymethane co-treated with Dextran Sulfate] results in decreased expression of PDE4B mRNA (PMID 29950665)
- [titanium dioxide co-treated with Azoxymethane co-treated with Dextran Sulfate] results in increased expression of PDE7A mRNA (PMID 29950665)
- [titanium dioxide co-treated with Azoxymethane co-treated with Dextran Sulfate] results in decreased expression of PDE7B mRNA (PMID 29950665)
- [titanium dioxide co-treated with Azoxymethane co-treated with Dextran Sulfate] results in decreased expression of PDGFB mRNA (PMID 29950665)
- [titanium dioxide co-treated with Azoxymethane co-treated with Dextran Sulfate] results in decreased expression of PDGFRA mRNA (PMID 29950665)
- [titanium dioxide co-treated with Azoxymethane co-treated with Dextran Sulfate] results in decreased expression of PDGFRB mRNA (PMID 29950665)
- evodiamine inhibits the reaction [Dextran Sulfate results in decreased expression of PDLIM4 protein] (PMID 35362542)
- evodiamine inhibits the reaction [Dextran Sulfate results in increased expression of PDS5A protein] (PMID 35362542)
- [titanium dioxide co-treated with Azoxymethane co-treated with Dextran Sulfate] results in decreased expression of PDYN mRNA (PMID 29950665)
- evodiamine inhibits the reaction [Dextran Sulfate results in decreased expression of PEA15A protein] (PMID 35362542)
- [Dextran Sulfate co-treated with bisphenol A] results in decreased expression of PECAM1 protein (PMID 35999755)
- [titanium dioxide co-treated with Azoxymethane co-treated with Dextran Sulfate] results in decreased expression of PF4 mRNA (PMID 29950665)
- evodiamine inhibits the reaction [Dextran Sulfate results in decreased expression of PFDN2 protein] (PMID 35362542)
- evodiamine inhibits the reaction [Dextran Sulfate results in increased expression of PFDN6 protein] (PMID 35362542)
- [Dextran Sulfate co-treated with bisphenol A] results in decreased expression of PFN1 protein (PMID 35999755)
- [titanium dioxide co-treated with Azoxymethane co-treated with Dextran Sulfate] results in increased expression of PGM1 mRNA (PMID 29950665)
- [titanium dioxide co-treated with Azoxymethane co-treated with Dextran Sulfate] results in increased expression of PGM3 mRNA (PMID 29950665)
- evodiamine inhibits the reaction [Dextran Sulfate results in decreased expression of PGRMC1 protein] (PMID 35362542)
- [titanium dioxide co-treated with Azoxymethane co-treated with Dextran Sulfate] results in increased expression of PHKA1 mRNA (PMID 29950665)
- [titanium dioxide co-treated with Azoxymethane co-treated with Dextran Sulfate] results in increased expression of PHKB mRNA (PMID 29950665)
- [titanium dioxide co-treated with Azoxymethane co-treated with Dextran Sulfate] results in decreased expression of PIK3AP1 mRNA (PMID 29950665)
- [titanium dioxide co-treated with Azoxymethane co-treated with Dextran Sulfate] results in increased expression of PIK3CA mRNA (PMID 29950665)
- [titanium dioxide co-treated with Azoxymethane co-treated with Dextran Sulfate] results in increased expression of PKLR mRNA (PMID 29950665)
- Erianin inhibits the reaction [Dextran Sulfate results in decreased expression of PKP2 protein] (PMID 32272095)
- [titanium dioxide co-treated with Azoxymethane co-treated with Dextran Sulfate] results in increased expression of PLA2G10 mRNA (PMID 29950665)
- [titanium dioxide co-treated with Azoxymethane co-treated with Dextran Sulfate] results in decreased expression of PLA2G12A mRNA (PMID 29950665)
- [titanium dioxide co-treated with Azoxymethane co-treated with Dextran Sulfate] results in increased expression of PLA2G12B mRNA (PMID 29950665)
- [titanium dioxide co-treated with Azoxymethane co-treated with Dextran Sulfate] results in increased expression of PLA2G2C mRNA (PMID 29950665)
- [titanium dioxide co-treated with Azoxymethane co-treated with Dextran Sulfate] results in decreased expression of PLA2G2E mRNA (PMID 29950665)
- [titanium dioxide co-treated with Azoxymethane co-treated with Dextran Sulfate] results in decreased expression of PLA2G2F mRNA (PMID 29950665)
- tussilagone inhibits the reaction [Dextran Sulfate results in increased phosphorylation of PLA2G4A protein] (PMID 30142311)
- Erianin inhibits the reaction [Dextran Sulfate results in decreased expression of PLA2G4C protein] (PMID 32272095)
- evodiamine inhibits the reaction [Dextran Sulfate results in increased expression of PLA2G4C protein] (PMID 35362542)
- [titanium dioxide co-treated with Azoxymethane co-treated with Dextran Sulfate] results in decreased expression of PLA2G4F mRNA (PMID 29950665)
- [titanium dioxide co-treated with Azoxymethane co-treated with Dextran Sulfate] results in decreased expression of PLAT mRNA (PMID 29950665)
- [titanium dioxide co-treated with Azoxymethane co-treated with Dextran Sulfate] results in decreased expression of PLAU mRNA (PMID 29950665)
- [titanium dioxide co-treated with Azoxymethane co-treated with Dextran Sulfate] results in decreased expression of PLAUR mRNA (PMID 29950665)
- [titanium dioxide co-treated with Azoxymethane co-treated with Dextran Sulfate] results in decreased expression of PLCB2 mRNA (PMID 29950665)
- [titanium dioxide co-treated with Azoxymethane co-treated with Dextran Sulfate] results in increased expression of PLCB4 mRNA (PMID 29950665)
- [titanium dioxide co-treated with Azoxymethane co-treated with Dextran Sulfate] results in increased expression of PLCE1 mRNA (PMID 29950665)
- evodiamine inhibits the reaction [Dextran Sulfate results in decreased expression of PLCG2 protein] (PMID 35362542)
- [titanium dioxide co-treated with Azoxymethane co-treated with Dextran Sulfate] results in decreased expression of PLEK mRNA (PMID 29950665)
- evodiamine inhibits the reaction [Dextran Sulfate results in decreased expression of PLEKHO2 protein] (PMID 35362542)
- [titanium dioxide co-treated with Azoxymethane co-treated with Dextran Sulfate] results in decreased expression of PLG mRNA (PMID 29950665)
- [titanium dioxide co-treated with Azoxymethane co-treated with Dextran Sulfate] results in decreased expression of PLOD2 mRNA (PMID 29950665)
- [Dextran Sulfate co-treated with bisphenol A] results in decreased expression of PLS1 protein (PMID 35999755)
- [Dextran Sulfate co-treated with bisphenol A] results in decreased expression of PMEL protein (PMID 35999755)
- [titanium dioxide co-treated with Azoxymethane co-treated with Dextran Sulfate] results in increased expression of PMM2 mRNA (PMID 29950665)
- [titanium dioxide co-treated with Azoxymethane co-treated with Dextran Sulfate] results in decreased expression of PNLIPRP1 mRNA (PMID 29950665)
- Erianin inhibits the reaction [Dextran Sulfate results in decreased expression of PNPT1 protein] (PMID 32272095)
- evodiamine inhibits the reaction [Dextran Sulfate results in decreased expression of PNPT1 protein] (PMID 35362542)
- evodiamine inhibits the reaction [Dextran Sulfate results in increased expression of POLR2H protein] (PMID 35362542)
- Erianin inhibits the reaction [Dextran Sulfate results in decreased expression of POSTN protein] (PMID 32272095)
- [titanium dioxide co-treated with Azoxymethane co-treated with Dextran Sulfate] results in increased expression of PPARA mRNA (PMID 29950665)
- [titanium dioxide co-treated with Azoxymethane co-treated with Dextran Sulfate] results in increased expression of PPARD mRNA (PMID 29950665)
- formononetin inhibits the reaction [Dextran Sulfate results in decreased localization of PPARG protein] (PMID 39855309)
- ligustilide inhibits the reaction [Dextran Sulfate affects the localization of PPARG protein] (PMID 33130971)
- Mesalamine inhibits the reaction [Dextran Sulfate affects the localization of PPARG protein] (PMID 33130971)
- [titanium dioxide co-treated with Azoxymethane co-treated with Dextran Sulfate] results in increased expression of PPARG mRNA (PMID 29950665)
- evodiamine inhibits the reaction [Dextran Sulfate results in decreased expression of PPIC protein] (PMID 35362542)
- Erianin inhibits the reaction [Dextran Sulfate results in decreased expression of PPIH protein] (PMID 32272095)
- evodiamine inhibits the reaction [Dextran Sulfate results in increased expression of PPIH protein] (PMID 35362542)
- Erianin inhibits the reaction [Dextran Sulfate results in increased expression of PPP1R14A protein] (PMID 32272095)
- Erianin inhibits the reaction [Dextran Sulfate results in decreased expression of PPP1R1B protein] (PMID 32272095)
- evodiamine inhibits the reaction [Dextran Sulfate results in increased expression of PPP1R1B protein] (PMID 35362542)
- evodiamine inhibits the reaction [Dextran Sulfate results in increased expression of PPP2R5D protein] (PMID 35362542)
- [titanium dioxide co-treated with Azoxymethane co-treated with Dextran Sulfate] results in decreased expression of PPP3CC mRNA (PMID 29950665)
